fulvic acid
Bos taurus, Comparative Toxicogenomics Database, MeSH C005023

Effects on cell and tissue processes:
- fulvic acid results in increased positive regulation of hydrogen peroxide biosynthetic process, in Chondrocytes, Cells, Cultured (PMID 10398891)
- fulvic acid affects regulation of collagen biosynthetic process, in Chondrocytes, Cells, Cultured (PMID 10398891)
